C. elegans otpl-3
Organism: Caenorhabditis elegans
Type: Gene Ontology causal activity model

Activities:
1. proton channel activity, enabled by otpl-3 [sequence similarity: PMID 29371428]
   occurs in: plasma membrane [PMID 29371428]
   part of: proton transmembrane transport [PMID 29371428]

Gene products: otpl-3